Left side:
- myricetin [myricetin(1−)]: CHEBI:58395; formula C15H9O8, charge -1; SMILES O=c1c([O-])c(-c2cc(O)c(O)c(O)c2)oc2cc(O)cc(O)c12
- UDP-alpha-D-glucose [UDP-α-D-glucose(2−)]: CHEBI:58885; formula C15H22N2O17P2, charge -2; SMILES O=c1ccn([C@@H]2O[C@H](COP(=O)([O-])OP(=O)([O-])O[C@H]3O[C@H](CO)[C@@H](O)[C@H](O)[C@H]3O)[C@@H](O)[C@H]2O)c(=O)[nH]1
Right side:
- myricetin 3-O-beta-D-glucoside [myricetin 3-O-β-D-glucopyranoside(1−)]: CHEBI:144444; formula C21H19O13, charge -1; SMILES O=c1c(O[C@@H]2O[C@H](CO)[C@@H](O)[C@H](O)[C@H]2O)c(-c2cc(O)c(O)c(O)c2)oc2cc([O-])cc(O)c12
- UDP [UDP(3−)]: CHEBI:58223; formula C9H11N2O12P2, charge -3; SMILES O=c1ccn([C@@H]2O[C@H](COP(=O)([O-])OP(=O)([O-])[O-])[C@@H](O)[C@H]2O)c(=O)[nH]1
- H(+) [hydron]: CHEBI:15378; formula H, charge 1; SMILES [H+]
Reaction SMILES (left to right): O=C1C([O-])=C(C2=CC(O)=C(O)C(O)=C2)OC2=C1C(O)=CC(O)=C2.O=C1C=CN([C@@H]2O[C@H](COP(=O)([O-])OP(=O)([O-])O[C@H]3O[C@H](CO)[C@@H](O)[C@H](O)[C@H]3O)[C@@H](O)[C@H]2O)C(=O)N1>>O=C1C(O[C@@H]2O[C@H](CO)[C@@H](O)[C@H](O)[C@H]2O)=C(C2=CC(O)=C(O)C(O)=C2)OC2=C1C(O)=CC([O-])=C2.O=C1C=CN([C@@H]2O[C@H](COP(=O)([O-])OP(=O)([O-])[O-])[C@@H](O)[C@H]2O)C(=O)N1.[H+]
Status: approved, chemically balanced.

Literature: PMID:29967287

These participants make up RHEA:61212: myricetin + UDP-alpha-D-glucose = myricetin 3-O-beta-D-glucoside + UDP + H(+)
